AC6 and AC6-ΔN signaling
The type VI adenylyl cyclase protects cardiomyocytes from β-adrenergic stress by a PKA/STAT3-dependent pathway. Yu-Shuo Wu, et al. J Biomed Sci. 2017;24:68. PMC5584049, F6

Schematic diagram of AC6 and AC6-ΔN signaling. The AC6 signaling pathway in a WT cardiomyocyte (AC6+/+) is shown in the upper panel. AC6 normally anchors on the sarcolemmal membrane and interacts with AKAP and PKA. The lower panel shows the signaling pathway in a cardiomyocyte (AC6ΔN/ΔN) that expresses AC6-ΔN (an AC6 variant that lacks aa 2–86), but not the full-length AC6. Our data suggest that AC6-ΔN re-distributes from the sarcolemmal membrane to the sarcoplasmic reticulum (SR), indicating a role of AC6-N in the anchorage of AC6 on the sarcolemmal membrane. Our data also suggest that AC6 locates on the sarcolemmal membrane, and allows the PKA/Src/STAT3 pathway to be activated by β adrenergic receptors (β-ARs). While the AC6-ΔN variant is redistributed to SR, the AC6/PKA/Src/STAT3 pathway is unable to be activated during cardiac stress, and consequently results in poor survival of cardiac myocytes

Text mining of the figure suggests these Homo sapiens genes: AR, STAT3, AN, SRC, CAV3
